Reaction: NADH (MNXM10) + Unknown (MNXM1104963) = 1,2,7,8-Octanetetrol (MNXM1100113) + NAD(+) (MNXM8)
Not balanced or not checked.
Compounds:
- NADH (MNXM10; chebi:57945), C21H27N7O14P2, charge -2, SMILES NC(=O)C1=CN([C@@H]2O[C@H](COP(=O)([O-])OP(=O)([O-])OC[C@H]3O[C@@H](N4C=NC5=C4N=CN=C5N)[C@H](O)[C@@H]3O)[C@@H](O)[C@H]2O)C=CC1
- Unknown (MNXM1104963; sabiorkM:7)
- 1,2,7,8-Octanetetrol (MNXM1100113; sabiorkM:30848)
- NAD(+) (MNXM8; chebi:57540), C21H26N7O14P2, charge -1, SMILES NC(=O)C1=CC=C[N+]([C@@H]2O[C@H](COP(=O)([O-])OP(=O)([O-])OC[C@H]3O[C@@H](N4C=NC5=C4N=CN=C5N)[C@H](O)[C@@H]3O)[C@@H](O)[C@H]2O)=C1

The same reaction in each source database:
- SABIO-RK: NAD+ + 1,2,7,8-Octanetetrol = Unknown + NADH + H+

Names: L-iditol 2-dehydrogenase
EC numbers: 1.1.1.14 (L-iditol 2-dehydrogenase)
Source identifiers: SABIO-RK 14901
MetaNetX MNXR172708
